Type: protein
Organism: Homo sapiens

Curated causal relations that act on it:
1. CAMTA1 (Calmodulin-binding transcription activator 1) increases the expression of [this protein] by transcriptional regulation.
  Evidence (PMID 21857646; Homo sapiens, LN-229 cell): CAMTA1 itself stimulates the expression of the anti-proliferative peptide [this protein].
2. TBX5 (T-box transcription factor TBX5) increases the expression of [this protein] by transcriptional regulation (indirect).
  Evidence (PMID 18451335; Homo sapiens, heart): TBX5 is expressed, among others, in the embryonic heart and forelimbs.8 In the heart, it regulates transcription of downstream genes such as the atrial natriuretic factor ([this protein]) and fibroblast growth factor 10 (FGF10) by the binding to T-box binding elements (TBEs),11 often in combination with the NKX2-5 transcription factor.
3. ANKRD1 (Ankyrin repeat domain-containing protein 1) represses the expression of [this protein] by transcriptional regulation.
  Evidence (PMID 18273862; Homo sapiens, HeLa cell): In vitro calpain-mediated degradation assays, coupled to reporter gene analysis in transfected HeLa cells, strongly suggested that this mutation enhances both the stability of the ANKRD1/CARP protein and its transcriptional repression activity upon the cardiac-specific atrial natriuretic factor (ANF) promoter.
4. JARID2 (Protein Jumonji) represses the expression of [this protein] by transcriptional regulation (indirect).
  Evidence (PMID 15542826; Rattus norvegicus, cardiomyocyte cell line): JMJ physically associates with Nkx2.5 and GATA4 in vitro and in vivo as determined by glutathione S-transferase pull-down and immunoprecipitation assays. we show that JMJ represses ANF gene expression by inhibiting transcriptional activities of Nkx2.5 and GATA4.

Regulated entity: NPPA
Identifier: P01160
Protein name: Natriuretic peptides A